Candidate Homo sapiens genes, from OCR of the figure and alias matching: KEAP1, ATF4, SOD1, CAT, G6PD, PGD, TKT, TALDO1, GBE1, PTGR1, TXNRD1, SDHB, GCLC, PSAT1, SHMT2, RHOA, MMP9, GSTP1, GSTA2, CYP3A4, ABCF2, CDCA4, CXCL8, VEGFA, MT-CO2, ABCG2, GCLM, KRT16

Caption: Nrf2, through its targeted genes, has an anti-carcinogenic role in the case of normal cells and a pro-carcinogenic effect in the case of transformed malignant cells. Nrf2 stimulates the expression of SOD1, CAT, UGT2B7, G6PD, HO-1, PGD, TALDO1, TKT, and NQO1 genes, and it is involved in the protection of normal cells against intrinsic or extrinsic oxidative stress. Nrf2 also induces the expression of the KRT16 gene, which helps in the maintenance of cytoskeleton integrity. In pre-cancerous lesions or cancerous cells, Nrf2 causes metabolic alterations such as anaerobic glycolysis, altered pentose phosphate pathway, and fatty-acid biosynthesis, among others, which induce the shift to anabolism with the help of the following targeted genes: ABCA1, ABCG2, ALDH3A1, CYP4F3, GBE1, PTGR1, AKR1C1, GCLC, TXNRD1, SDHB, G6PD, PGD, TALDO1, and TKT. Nrf2 activation also leads to the stimulated proliferation and inhibition of apoptosis, by enhancing the expression of the anti-apoptotic genes BCL-2 and BCL-XL and the proliferation gene CDCA4. With the help of C-X-C Motif Chemokine Ligand 8 (CXCL8), Heme oxygenase 1 (HO-1), and Hypoxia-inducible factor 1 (HIF-1), Nrf2 was proven to induce angiogenesis in cancer. The overstimulation of Vascular endothelial growth factor A (VEGFA) could also be involved in cancer. Nrf2 can either stimulate or inhibit invasion and metastasis. The targeted genes involved in the stimulation are FAK, MLC, ROCK, RHOA, and MMP9. Nrf2, however, also downregulates the invasion-promoting gene, Snail. Nrf2 inhibits Nrf2-induced inflammation with the help of its targeted genes iNOS, COX2, and IL-11, while it also inhibits the expression of pro-inflammatory cytokines (not illustrated) TNFα, IL-6, IL-8, and IL-1β. The most important cancer-promoting action of Nrf2 is the promotion of chemoresistance through multiple mechanisms due to its targeted genes GSTA2, GSTP1, CYP3A4, MRP1, ABCF2, ABCG2, GCLC, GCLM, MRP5, and HO-1.
Paper: The Role of Nrf2 Activity in Cancer Development and Progression. Alina-Andreea Zimta, et al. Cancers (Basel). 2019 Nov;11(11):1755. PMC6896028, F1
Pathway figure: Nrf2, through its targeted genes, has an anti-carcinogenic role in the case of normal cells and a pro-carcinogenic effect in the case of transformed malignant cells
